Relations of Homo sapiens ZNF879 in Comparative Toxicogenomics Database, through Pathway Commons

ZNF879 is affected by 2,3,7,8-tetrachlorodibenzodioxine [PMID 22574217]; Aflatoxin B2 alpha [PMID 30157460]; aflatoxin M1 [PMID 30928695]; avobenzone [PMID 31016361]; benzo[a]pyrene [PMID 27901495]; benzo[e]pyrene [PMID 30157460]; bisphenol A [PMID 31601247]; cyclosporin A [PMID 20106945]; methapyrilene [PMID 30157460]; methylmercury chloride [PMID 28001369]; ozone [PMID 35430440]; valproic acid [PMID 25979313, 28001369, 29154799].